Curated chemical-gene interactions, Comparative Toxicogenomics Database
Organism: Oncorhynchus mykiss

The compound results in increased expression of mRNA:
- CD82, CD9, CHUK, CTSD, ESR1, ESR2, GSTT1, KLF9, SULT1ST6, TUBB, VTG1, WARS1, ZRP (PMID 17823450)
- CRELD2, FABP1, GH, GK, GP96, HPRT1, ICN, SDHA, STAT1-2, TBP, TM4SF5, TUBA3A, TYK2 (PMID 18709148)

The compound results in decreased expression of mRNA:
- BMP7, BRMS1L, C3-3, CCND1, COX6A1, CPS1, CTSS, DLAT, MMP, SPP2, TWIST1B, UBA2 (PMID 17823450)
- APOA1, C5, C9, CYP1A, CYP2K5, DMRT2, GPX4A, IL8R, NAT2, SERF2, TAGLN2 (PMID 18709148)

The compound results in decreased activity of protein:
- CAT (PMID 8603461)

The compound binds to protein:
- ESR1 (PMID 11162928)

The compound results in increased mutagenesis of gene:
- KRAS (PMID 8603461)

Compound: Dehydroepiandrosterone (MeSH D003687)
